Estradiol (part 1 of 36)
Homo sapiens, Comparative Toxicogenomics Database, MeSH D004958

Estradiol results in increased expression of mRNA:
- LMTK1, ABAT, ABCA15P, ABCA3, ABCF2, ABL2, ABTB2, ACER3, ACLY, ACTL8, ACTN1, ACTN4, ACTR3B, ADAMTS9, ADAMTSL5, ADAT1, ADAT2, ADCY5, ADCY9, ADM2, ADO, ADORA2B, AFG2B, AGAP4, AGAP6, AGFG1, AGPAT5, AHCTF1, AHNAK2, AIMP2, AIRIM, AKAP1, AKAP12, AKIRIN1, AKNA, AKR7A2P1, ALDH1B1, ALKBH8, ALMS1, ALMS1-IT1, ALOXE3, ALS2CL, AMER2, AMIGO1, AMMECR1, AMZ1, ANAPC7, ANKRD13B, ANKRD17, ANKRD18B, ANKRD2, ANKRD36BP1, ANKS1A, ANO4, AP1S3, AP4E1, AQP3, ARAP2, ARC, ARF6, ARHGAP22, ARHGAP31, ARHGAP36, ARHGEF26, ARID5A, ARK2C, ARL10, ARL14, ARMC3, ASB13, ATAD3A, ATAD3B, ATP1B1, ATP2A2, ATP6V0A2, ATP6V1C2, ATP8B1, AUNIP, AXIN1, AZIN1, B3GALNT1, B3GNT6, B4GALNT3, B4GALT2, B4GALT5, BCAN, BCL3, BCYRN1, BDP1, BEGAIN, BEST2, BHLHE41, BICD1, BMP2K, BMS1, BOP1, BPNT2, BRIX1, BRS3, BSN, BTC, BZW1-AS1, C11orf24, PRMT2IP, C17orf107, C1orf216, C1orf226, C21orf91, C22orf15, C2CD4A, C3orf70, C3orf80, C5AR2, C6orf141, CALD1, CAMKK1, CAMKV, CARMIL2, CARNMT1, CASP7, CBARP, CCDC110, CCDC185, CCDC40, CCDC85B, CCNJ, CCNYL1, CD22, CD83, CDCA7, CDH1, CDHR4, CDK5R1, CDR2, CEBPZ, CELSR1, CEP85L, CERS6, CFAP157, CGAS, CHAC1, CHCHD4, CHD1, CHD5, CHD7, CHD9, CHERP, CHML, CHRNB2, CHRNG (PMID 31614463)
- CHST10, CHST11, CHST8, CHUK, CLCF1, CLCN4, CLDN1, CLMP, CLN6, CNN2, CNNM1, COL10A1, COL18A1-AS1, COLGALT1, CORO1C, COTL1, COX10, CPEB2-DT, CPLX3, CPNE7, CREG2, CSF1, CSK, CSPP1, CTR9, CX3CL1, CXCL16, CYB5D1, CYP26B1, CYP27B1, CYP4F22, CYTH4, DAPP1, DCAF13, DCAF13P3, DCUN1D5, DDHD1, DDX10, DDX18, DDX24, DDX31, DDX51, DDX55, DENND5B-AS1, DFFA, DGCR11, DHODH, DHX34, DHX37, DIAPH1, DIMT1, DLX1, DNAH5, DNAJA3, DNAJC11, DNTTIP2, DOCK5, DOK3, DOT1L, DPP9, DPYSL4, DUSP7, DYSF, E2F4, E2F5, E2F6, EBF2, ECE2, EEF1AKMT3, EEF2KMT, EFCAB10, EFR3B, EGR4, EHD4, EIF3J, EIF4E, EIF5A2, EIF5B, ELF1, ELL2, ELOA, EME2, EML4, EMSLR, EN2, ENDOD1, ENTR1, EP400, EPB41L3, EPHA10, EPOP, EPPK1, EPS15L1, ESF1, ETF1, F2RL1, FABP5, FAM131B, FAM156A, FAM167A, FAM169A, FAM216A, FAM222A, FAM86B1, FAM86B3P, FAM86C2P, FAM86DP, FAM86EP, FAM86HP, TSLIG3A, FARSB, FASTKD2, FBXL7, FBXO30, FBXO45, FBXW10B, FCRLB, FERRY3, FGF18, FGR, FHDC1, FJX1, FKBP5, FLAD1, FLNB, FLVCR2, FMNL3, FN1, FOSL2, FOXO1, FREM2, FUT4, FXYD7, FZD9, GAB2, GADD45A, GALNT18, GALNT4, GAREM2, GARNL3, GAS8-AS1, GASK1B, GBP1, GBX2, GCH1, GCK, GCN1, GEMIN4, GEMIN5, GFI1 (PMID 31614463)
- GFOD1, GFPT2, GHRLOS, GJB2, GLB1L2, GLIS2-AS1, GLS, GNA12, GNAO1, GNL2, GNL3, GNPNAT1, GOLIM4, GPCPD1, GPR132, GPR135, GPR183, GPR20, GPR22, GPR27, GPR3, GPR50, GPR63, GPRIN1, GRAMD1B, GREB1L, GRIA1, GRIK3, GRPEL1, GRWD1, GSPT1, GTPBP4, GUCY1A1, GUSBP5, HACD2, HAP1, HAS3, HBEGF, HCK, HDAC4, HEATR3, HECW2, HIF1A, HIF1A-AS2, HIVEP2, HIVEP3, HLF, HMGA1P7, HOMER1, HOXC8, HPDL, HS3ST3A1, HS3ST3B1, HSPA12A, HTR2B, HYAL2, IARS1, ICOSLG, IDH3A, IDI2, IFFO2, IFRD2, IGSF9B, IL17D, IL1RAP, IL20RA, IL2RB, IMP4, INHBA, INPP1, INPP5F, INSYN2A, IPO11, IPPK, IRF1, ISG20L2, ISLR, ISM1, ITPR1, JAK1, JARID2, JCAD, JMJD4, KANK1, KBTBD11, KBTBD8, KCNJ2, KCNK6, KCNQ4, KCNV1, KCTD13, KICS2, KIF21A, KIF21B, KIF7, KIT, KLF10, KLHL18, KLHL29, KLHL42, KNOP1, KREMEN2, KRT13, KRT16, KRT80, KRT9, KRTAP5-7, L1TD1, L3HYPDH, LACC1, LARP1B, LCP1, LGALS2, LGALSL, LHX4, LILRP2, LIMK1, LINC00160, LINC00410, LINC00513, LINC00515, LINC00598, LINC00624, LINC00673, LINC00994, LINC01016, LINC01523, LINC01586, LINC01588, LINC01749, LINC01951, LINC01954, LINC02568, LINC02728, LINC02910, LINGO1, LIPG, LMAN1L, LOXL3, LRFN1, LRFN4, LRG1, LRIG1, LRP12, LRP4, LRRC15, LRRC4, LRRC59, LRRFIP2, LRRN2 (PMID 31614463)
- LSG1, LSMEM2, LTV1, LYSMD2, LYST, MAG, MAMLD1, MANEAL, MAP1A, MAP2K3, MAP3K14, MAP4K5, MAP6D1, MAP7D3, MAPK6, MAPT, MAT1A, MBLAC2, MC4R, MCM3AP-AS1, MCOLN2, MCPH1, MCTS2, MED12L, MED13L, MEIS1, METTL1, METTL8, MFHAS1, MFSD12, MFSD2A, MGA, MGAT5, MICAL3, MIOX, MIR17HG, MIR22HG, MIR3936, MIR4664, MIR503HG, MIR647, MIR6733, MLKL, MLX, MOCOS, MON1A, MPP3, MPV17L2, MRGPRF, MRTO4, MSTO1, MSTO2P, MSX1, MTCL1, MTCL2, MTF1, MTFP1, MTR, MTRR, MUC17, MXD1, MYADM, MYEOV, MYO1E, NAA25, NAA50, NAB1, NAF1, NALF2, NANP, NAT10, NBPF20, NBPF8, NCDN, NCR3LG1, NCS1, NDUFAF4, NECTIN1, NEIL2, NETO2, NEU3, NFIX, NFKBIE, NHS, NHSL1, NHSL2, NIFK, NIP7, NIPAL1, NKAIN1, NKD2, NKRF, NLN, NLRP6, NOC3L, NOL10, NOMO1, NOMO2, NOMO3, NOP14, NOP14-AS1, NOP16, NOP56, NOP58, NOP9, NOS1AP, NOTCH1, NOTCH2, NPR1, NPTX1, NR4A1, NR4A3, NR6A1, NSMF, NSUN2, NSUN5, NT5DC3, NTNG1, NUDCD1, NUFIP1, NUP153, NUP155, NUP210, NUP35, NUP58, NXT1, ODC1, OGFOD1, ONECUT2, OPN3, OPRD1, OPTC, OR10K2, OR7E91P, ORAI2, OSBPL6, OSGIN1, OTOP2, OTUD4, OTUD6B, OXCT1-AS1, OXTR, P2RX5, P2RY2, P4HA2-AS1, PACC1, PADI4, PAK1IP1, PALD1, PAQR3 (PMID 31614463)
- PAQR4, PAX9, PCYT1A, PDCD2L, PDE12, PDE4A, PDK1, PDLIM3, PDXP, PEAR1, PELP1, PER2, PES1, PFKP, PFN1P2, PGBD5, PGF, PGLYRP2, PGR-AS1, PHLPP2, PIGW, PINX1, PITPNB, PITPNM2, PITX1-AS1, PKIB, PLA2G4D, PLCB2, PLEKHG2, PLEKHH1, PLIN4, PLIN5, PLK3, PMM2, PNO1, POGLUT1, POLR1C, POLR1F, POLR1G, POLR2A, POLR3A, POLR3F, POLR3H, POP1, POTEE, POU3F1, PPAT, PPFIA1, PPP2R5A, PPRC1, PRB3, PRDM1, PRDM16, PRDM6, PRELID2, PRICKLE3, PRMT3, PRMT6, PRNP, PRR5, PRTG, PSAPL1, PSD2, PSME3, PSTPIP2, PTDSS1, PTGS1, PTH1R, PUM3, PVT1, PYCR1, PYCR3, PYGO1, PYROXD1, QTRT2, RAB11FIP1, RAB37, RAB3IL1, RABEPK, RAET1L, RAPGEF5, RASGEF1A, RASGRP3, RASL11A, RBM12, RBP7, RCAN1, RCSD1, REL, REN, RFX8, RHOF, RIMKLB, RIMS4, RIN1, RIOK1, RIOX1, RIOX2, RNF103-CHMP3, RNF126, RNF133, RNF150, RNF183, RNF223, RPF2, RPIA, RPL34-DT, RPP25, RPP40, RPS6KA2, RRP1, RSKR, RSPO1, RTKN, RTL6, RTL9, RUFY3, RUNX1, RUVBL1, S1PR2, SBDSP1, SCAF4, SCNN1B, SCNN1G, SDAD1, SDC3, SDK2, SEC14L2, SEH1L, SELENOI, SEMA3G, SEMA7A, SEPT5-GP1BB, SEPTIN11, SERPINB8, SERTAD2, SETD1B, SETSIP, SF1, SH2D2A, SH2D3C, SH2D5, SH3D19, SH3PXD2A, SH3PXD2B, SH3RF2, SHC4, SHCBP1L, SHQ1, SIM2 (PMID 31614463)
- SINHCAF, SLC10A3, SLC12A8, SLC16A10, SLC16A14, SLC16A6, SLC16A9, SLC20A1, SLC25A19, SLC25A21, SLC25A24, SLC25A33, SLC26A1, SLC27A4, SLC2A14, SLC35F2, SLC35G1, SLC37A3, SLC38A12, SLC45A1, SLC45A3, SLC46A2, SLC4A7, SLC52A2, SLC7A1, SLC7A6, SLC9B2, SLCO5A1, SLITRK4, SLK, SMG1P1, SMG1P3, SMG7, SMKR1, SMTNL2, SMYD5, SNAPC1, SNORA14B, SNORA15, SNORA6, SNORA63, SNORA64, SNORA67, SNORA70, SNORA9, SNORD110, SNORD2, SNORD27, SNORD34, SNORD35A, SNORD44, SNORD45A, SNORD46, SNORD47, SNORD57, SNORD76, SNORD77, SNORD78, SNORD79, SNORD80, SNORD81, SNORD88B, SNORD88C, SNX24, SOCS1, SOWAHC, SOX8, SPATA46, SPEN, SPMAP2, SPNS2, SPOCD1, SPRED1, SPRYD7, SRF, SRFBP1, SRPK1, SRPRB, SRSF7, STAMBPL1, STAT5A, STK10, STK17A, STK32C, STRA6, STX11, SUCO, SUGT1P1, SYNDIG1, SYNE3, SYNM, SYT12, TAF13, TAS1R1, TASOR2, TATDN2, TBC1D14, TBC1D16, TBC1D24, TBC1D30, TBKBP1, TBL2, TBXAS1, TCERG1, TEX10, TEX2, TFAP4, TFCP2L1, THRIL, TIMM23B, TIMM8A, TIPIN, TLCD3A, TMA16, TMED8, TMEM120B, TMEM158, TMEM164, TMEM171, TMEM182, TMEM185B, TMEM215, TMEM63C, TMPPE, TMT1B, TNPO2, TNS4, TOMM40, TOR3A, TPD52L3, TRIM16, TRIM35, TRIM47, TRIM55, TRIO, TRMT1, TRMT13, TRMT6, TRMT61A, TRNT1, TRPM5, TRPV3, TSC22D2, TSEN2, TSHZ3, TSR1, TTC27, TTC39C, TTF2, TTLL11 (PMID 31614463)
- TTLL4, TUBA3D, TUBA3E, TUBA8, TUBB1, TUBB2A, TUBB2B, TUBE1, TXLNG, TXNDC5, UBE2G2, UBE3C, UCA1, UCKL1-AS1, ULBP1, ULBP3, UMODL1, UNC5A, UNC5B, UNC80, USB1, USP12, USP2-AS1, USP31, USP45, UTP14A, UTP15, UTP18, UTP20, UTP25, UTP4, VASH1-AS1, VCL, VGF, VPS37A, VPS9D1-AS1, VSTM2L, VWF, VXN, WASF3, WDR12, WDR35, WDR4, WDR46, WDR74, WDR75, WDR77, WFDC12, WHAMMP2, WNK2, WRN, XIST, XK, XKRX, XRCC2, XYLB, YRDC, YTHDC2, YWHAG, ZBTB21, ZBTB24, ZC3H12B, ZC3H12C, ZCCHC2, ZDHHC14, ZDHHC5, ZDHHC9, ZFAND4, ZHX1, ZMYND15, ZNF185, ZNF239, ZNF267, ZNF280C, ZNF324B, ZNF35, ZNF462, ZNF469, ZNF485, ZNF488, ZNF532, ZNF551, ZNF57, ZNF587B, ZNF593, ZNF598, ZNF696, ZNF70, ZNF778, ZNF783, ZNF800, ZNF880, ZNHIT6, ZNRF3, ZPR1, ZSWIM6 (PMID 31614463)
- ABCC1, ABHD11, ACACA, ADCY1, ADGRE5, ADGRG1, ADGRL1, ADM5, ADORA1, ADRA2C, AEN, AGO2, AGPAT2, AK4, ALG3, ALPI, ALPP, AMER1, AMOTL2, AMPD2, ANAPC1, ANGEL1, ANO1, ARHGAP26, ARL4D, ASCC3, ASPHD1, ATP11A, ATP11C, ATP13A3, BAZ1A, BCAT1, BCR, BEND3, BHLHA15, BIRC6, BLTP2, BLTP3A, BOC, BRI3BP, BYSL, C1orf198, C6orf132, CABLES1, CACNA1I, CAMKK2, CAMSAP1, CAPN15, CAPS, CARD10, CASTOR2, CBFA2T3, CBL, CBX2, CCDC86, CCDC88C, CCND2, CCNT1, CDC42EP1, CDC42EP2, CDCP1, CFAP97, CHDH, CILP, CISH, CKB, CLUH, CMTM4, CMTM7, CNOT1, COA7, COBL, COL6A1, CRISPLD1, CYBC1, DDI2, DDX54, DDX6, DEGS2, DGKE, DGKH, DGKZ, DHX33, DICER1, DKC1, DLG5, DNAJC5, DOHH, DOK7, DPH2, DUSP2, DVL1, EEF2K, EHD1, EIF3B, ELK4, EPB41L1, EPB41L2, ESPN, ESPNP, FAAP100, FAM43A, SACK1G, FAM86C1P, FASN, FAT1, FBLN1, FBRSL1, FGFRL1, FOXD1, FOXK2, FRMD3, FSTL3, FUT3, FUT5, FYCO1, FZD5, G0S2, GATAD2A, GDPD5, GNB4, GNL3L, GPATCH4, GPR75, GPSM1, GRINA, GSE1, GTF3C4, HAPSTR1, HCFC1, HCN2, HEATR1, HES2, HEXD, HHLA2, HIPK1, HIPK2, HIVEP1, HK2, HMGA1, HR, HSD11B2, IER5L, IGF2BP2, IL1R2, IL4R, IMPDH1, INA, IPO4, ITSN2 (PMID 23019147)
- JPH1, KAZN, KCNF1, KCNJ5, KCNJ5-AS1, KCNK15, KCTD12, KIAA1549, KLF13, KLF16, KLHL11, KLHL15, KLHL21, KMT2C, KMT2D, LAD1, LARP1, LCOR, LDB1, LDLRAD3, LETM1, LINC00852, LONRF2, LONRF3, LRP5L, LRP8, LRRC58, LRRC8B, LYAR, MAB21L4, MAK16, MAP3K21, MAP4K3, MARS2, MATK, MDN1, MET, MFNG, MGRN1, MICAL2, MIDEAS, MIEF1, MKNK2, MKX, MLPH, MLXIP, MMP17, MPV17L, MSMB, MTSS2, MYBBP1A, MYO18A, NAA15, NAB2, NACC1, NAP1L4, NARF, ASPNAT, NBPF1, NBPF10, NCLN, NCOA4, NDST1, NFIC, NHERF1, NLE1, NOC2L, NOCT, NOL6, NOL9, NOLC1, NOM1, NOP2, NPIPB3, NPPC, NPR3, NRTN, NUDT19, NUP188, OGFR, OTUD7B, P2RY11, PACS1, PALM, PALS2, PDCD11, PDSS1, PDZD8, PEDS1, PEG10, PEX5, PFAS, PFKFB3, PGAM5, PGPEP1, PHC3, PHF12, PHLDA2, PIEZO1, PIPOX, PLAGL2, PLCB1, PLD6, PLEKHA2, PLEKHG5, PLPP3, PNKD, POLR1A, POLR1B, POLR3G, POLRMT, POM121, POM121C, POMK, PPAN, PPARGC1B, PPM1J, PPP1R1B, PPTC7, PRICKLE1, PRKAR2A, PRR14L, PRR5L, PRRC2C, PSEN2, PUS7, PUS7L, PVR, PWAR5, PXK, QSER1, QSOX1, QSOX2, RAD54L2, RAI1, RARA, RASA3, RBM15, RBPMS2, RC3H2, RELT, RETREG1, RHEX, RHOU, RIF1, RIN3, RPPH1, RPUSD1, RREB1, RRP12 (PMID 23019147)
- RRP15, RRP1B, RRP9, RRS1, SALL1, SBNO2, SCARB1, SCARNA9, SEPTIN9, SETD7, SH2B3, SH3BP2, SIN3B, SIPA1L3, SKIL, SLC16A3, SLC19A1, SLC1A5, SLC25A15, SLC25A22, SLC25A32, SLC25A36, SLC29A3, SLC30A1, SLC35C1, SLC35D4, SLC35F6, SLC39A14, SLC41A1, SLC46A1, SLC47A2, SLC5A6, SLC6A12, SLC7A5P1, SLC7A5P2, SLC9A2, SLCO2A1, SLIT3, SMG1, SMOX, SMURF2, SNAPC4, SNHG4, SNHG7, SNORA4, SNORA61, SNORA74A, SNORA8, SNORA81, SNORD49A, SPACA4, SPRED2, SPRY4, SPTAN1, SRCAP, SRM, STEAP3, STX1A, SURF6, SYNJ2, TACSTD2, TAF4B, TANC2, TAOK1, TCOF1, TGFBRAP1, TGIF2, TICAM1, TLL2, TMEM170B, TMEM201, TMEM51-AS1, TNFRSF25, TOR1AIP2, TP53I11, TPCN1, TRAF3, TTLL12, TWNK, UBIAD1, UBQLN4, UHMK1, URB1, URB2, USP36, USP7, VASN, VMA21, VPS13D, WDR3, WDR36, WDR43, XPO4, XPO5, XPO6, XXYLT1, ZC3HAV1L, ZIC2, ZIC5, ZMIZ1, ZNF121, ZNF142, ZNF275, ZNF460, ZYX (PMID 23019147)
- ABCC3, ABCC4, ABCC5, AHR, AKR1C1, AKR1C2, ALDH1A3, ALDH3A1, AMIGO2, AOX1, APOD, ASCL1, ASPH, ATP2A3, ATP8A1, ATRNL1, ATXN1, BAMBI, BDKRB2, BFSP2, BLNK, BMERB1, BMP7, BPIFA1, BRINP2, C1R, C1S, CA11, CA2, CACNA1D, CADPS2, CALCR, CAMTA2, CCNG2, CD36, CEACAM1, CEACAM5, CEACAM6, CELSR2, CFB, CLGN, CLMN, COL5A2, COLEC12, CPE, CRABP1, CRISP3, CSTA, CYP1A2, CYP2J2, DAB2, DCLK1, DDX60, DHRS3, DIPK1A, DLC1, DLX2, DNAAF1, DNAJC12, DNMBP, DPEP2, DST, DUSP10, DUSP6, EDC3, EGFR, EGLN3, ELAPOR1, ELF5, ELK3, ENTPD1, ERC2, ETS2, ETV5, FBP1, FGF13, FHL1, FHL2, FILIP1L, FNDC3B, FOLR1, FRK, FRMD4B, FUT9, FYN, GABBR2, GALNT12, GALR2, GDF15, GEM, GLRA3, GOLM1, GPR87, GPX2, HCAR3, HEG1, HERC5, HERC6, HEY1, HHIPL2, HLA-A, HLA-B, HLA-C, HLA-F, HLA-G, HNMT, HPGD, HSPB8, ID1, IFI27, IFI44, IFI44L, IFI6, IFIH1, IFIT3, IFIT5, IFITM1, IGF2, IGFBP6, IGSF1, IGSF3, IL1R1, IL1RN, IL27RA, INAVA, INHBE, IRF7, ITGA2, JAG1, KAT2B, KCNE4, KLF4, KLK11, KLK6, KRT17, KRT23, KRT6A, KRT6B, KRT81, LAMA3, LAMC2, LAMP3, LCN2, LGALS3BP, LGALS8, LIMCH1, LINC00312, LMCD1, LOXL1, LRP5 (PMID 19619570)
- MAFF, MALL, MAP3K5, MCCC1, ME1, ME3, MFAP3L, MITF, MLLT11, MPPED2, MT1H, MT1HL1, MUC5B, MYO10, MYO1B, N4BP3, NAT1, NAV2, NBEA, NDRG1, NEDD4L, NEDD9, NMI, NPY5R, NT5C2, OAS1, OAS2, OAS3, OASL, OSMR, OTULINL, P4HA2, PADI3, PAM, PAPSS2, PCDH8, PCOLCE2, PDLIM5, PDS5B, PELI1, PIK3R3, PISD, PLAUR, PLD1, PLSCR1, PMAIP1, PPARG, PPP1R2, PRKAR2B, PRKCA, PROCR, PROS1, PRPS1, PSMB8, PSMB9, PTGES, PTPN13, PTPRE, RAB26, RAI14, RFTN1, RHOBTB1, RIGI, RNASE4, RNF32, RPH3AL, S100A2, S100A4, S100A6, S100A7, S100A8, S100A9, SAMD9, SASH1, SCNN1A, SELL, SEMA3B, SERPINB5, SERPINE1, SERPINE2, SLC12A2, SLC16A1, SLC16A4, SLC16A7, SLC22A4, SLC27A6, SLPI, SOX3, SOX9, SP100, SP110, SPAG4, SPOCK1, SPRR1A, SPRR1B, ST3GAL1, ST8SIA4, STARD13, STUM, SULF1, SUSD4, TCIM, TENM4, TES, TFPI, TGFBI, TGM2, THBD, TIAM1, TIMP4, TIPARP, TMEM45A, TMPRSS2, TMPRSS4, TNFRSF11B, TNFRSF21, TNFSF10, TNIK, TNS3, TOX3, TP63, TPK1, TRIM14, TUBA4A, TXNIP, UGCG, UGDH, UGT2B17, UPK1A, UPK2, UPK3B, USP18, VAV3, VIPR1, VTCN1, WNT5A, WSB1, ZNF365, ZNF750 (PMID 19619570)
- ABHD10, ABHD17B, ACOT7, ADD3, AKIRIN2, AP1S1, ATF2, ATP23, BRCA2, BSG, BUB1, C4orf46, CANX, CBFB, CD44, CDC25C, CDCA3, CDCA5, CDCA8, CDKN3, CDV3, CENPM, CENPS, CENPW, CEP152, CEP55, CHAC2, CIP2A, CISD1, CKS2, CLPTM1, CRKL, CTDSPL2, CTSV, CYP51A1, DARS2, DCAF11, DCXR, DDB2, DDIAS, DDX3X, DEPDC1, DEPTOR, DERA, DERL1, DHCR7, DHFR, DONSON, DSCC1, DUT, E2F7, E2F8, ELOVL2, EMC9, ERCC6L, EXO1, EXOSC2, EZR, ZBED8, FANCD2, FARSA, FCF1, FDFT1, FIGNL1, G2E3, GAS2L3, GINS3, GLE1, GLUL, GOT1, GPSM2, GRPEL2, HACL2, HELLS, HIRIP3, HJURP, HMGCS1, HMMR, HYLS1, ILRUN, INSIG1, INTS7, IQGAP3, KIF18A, KIFC1, KITLG, KNSTRN, L2HGDH, LAMP1, LARP4, LARP4B, LDLR, LINC00052, LMNB1, LRR1, M6PR, MAD2L1, MANEA, MARF1, MAT2A, MBNL1, MCAM, MCM3, MGST2, MRPL30, MRPS27, MTHFD1, MVK, NADK2, NCAPG2, NDE1, NDUFV1, NEK2, NEMP1, NMU, NQO2, NUDT1, NUP107, OAZ2, ORC1, PAICS, PDCD4, PHF19, PIMREG, PLA2G12A, POLA1, POLD2, POLE2, POMGNT1, PPIF, PPM1E, PRIM2, PRPF4, PRPF6, PSIP1, PSMC3, PSRC1, PTBP1, PTGR3, RAB31, RALGPS2, RANGAP1, RBBP4, RBM14, RBM7, RC3H1, RERG, RFC2, RFC3, RGMB (PMID 19167446)
- RHNO1, RHOB, RMI2, RNASEH2A, RPA3, RPN1, SCD, SEC22C, SEC61A1, SEMA3C, SFN, SGO1, SGO2, SLC12A4, SLC29A1, SLC7A2, SNRPB, SPAG5, SPDL1, SPIN4, SRPRA, SRRT, STIL, SUV39H2, SYNPO2, SYTL5, TAF12, TAF5, TCAIM, TMED2, TMEM106C, TMT1A, TMX1, TP53RK, TPX2, TUBD1, UBL7, UCK2, VARS2, VRK1, WDHD1, WDR6, XIAP, YWHAE, YWHAZ, ZNF367, ZWILCH (PMID 19167446)
- ABHD3, ACHE, ADRM1, ALAS1, ALPK2, AP4B1, ARG2, ARRDC4, ASAP1, ASAP2, B4GALNT1, BAG2, BAG3, BAIAP2L1, BAX, BID, BIRC3, BRF2, BTG3, CACYBP, CCL20, CHORDC1, CHRNA5, CNTN5, COMP, CREB5, CREM, CYP24A1, DBNDD1, DEDD2, DENND5A, DESI1, DNAJB1, DNAJB2, DNAJB4, DNAJB6, DNAJB9, DNAJC2, E2F3, EEF1A2, EID3, EIF2AK3, EREG, F3, FADS1, FADS3, FAM219A, FAM89A, FICD, FMNL2, FOSL1, FOXQ1, GABPB2, GARS1, GCLM, GCNT3, GLIS3, GOLGA8A, GPAT3, GPRC5A, GTPBP2, H1-2, H2AC11, H2AC8, HERPUD1, HES4, HKDC1, HOPX, HSP90AA1, HSPA13, HSPA1A, HSPA1B, HSPA4L, HSPA6, HSPE1, HSPH1, IER3, IRAK2, JMY, KLF6, LAIR2, LRRC37A3, LRRC8E, LURAP1L, MAGEH1, MANF, MANSC1, MAP1B, METRNL, MICALL1, MICALL2, MMP1, MMP10, MMP3, MND1, MNS1, MRPL18, MSANTD3, MT1M, MTHFD1L, MYH9, NAT8, NCF2, NEIL3, NFIL3, NFKB2, NFXL1, NGFR, NT5DC2, NTN4, PALLD, PAWR, PDGFA, PELI3, PELO, PGM3, PIGA, PLA2G4C, PLAA, PLD5, PLOD2, PLPP5, POC5, POPDC3, PPIL6, PPP4R4, PRXL2C, PSMD12, PTPRH, PTRH2, PUS1, RBM24, RBP1, RELB, RGS10, RGS2, RHBDF2, RLIM, RNF19B, RRAD, S100A11, SACS, SAMD5, SELENOK, SELENOM, SENP5, SERPINH1, SESN2, SH3BP5, SLC3A2 (PMID 20106945)
- SLC51B, SNHG15, SOCS6, SPP1, SQOR, SQSTM1, SRXN1, STIP1, SULF2, TAC1, TANGO2, TIMP1, TMCC1, TMEFF1, TMEM154, TMEM268, TNFRSF10A, TNFRSF11A, TNFRSF12A, TNFRSF9, TP53BP2, TPM4, TRIB1, TRIB3, TUBA1A, UBC, UBD, UPP1, XPOT, YARS1, ZBTB43, ZFAND2A, ZNF114, ZNF165, ZNF202 (PMID 20106945)
- ABCC13, AGR2, AP1S2, APOBEC3B, ARL3, ASPM, ATAD2, AURKA, AURKB, BIRC5, BUB1B, CDC20, CDC45, CDC6, CDK1, CDK2, CDT1, CENPA, CENPF, CENPN, CENPU, CHEK1, CHSY1, CKS1B, CLIC6, COL12A1, CPAP, CTPS1, CYP1B1, DAD1, DEPDC1B, DHRS2, DTL, DTYMK, EBP, ECT2, EMP2, FANCI, FBXO32, FBXO5, FEN1, FKBP4, GFRA1, GGH, GINS1, GINS2, GMNN, H2AX, H2AZ1, HADH, HMGB2, ILF2, ITPK1, KAT14, KIF11, KIF14, KIF15, KIF20A, KIF23, KIF4A, KPNA2, MAD1L1, MASTL, MCM10, MCM2, MCM6, MCM7, MELK, MLF1, MPHOSPH9, MYBL2, NCAPD2, NCAPG, NDC80, OLFM1, OLFML3, PBK, PCLAF, PCP4, PLK4, PLOD1, PPP2R2C, PRC1, PRIM1, PTGER3, RACGAP1, RAD51, RAD51AP1, RAD51C, RNASEH1, RRM2, SAC3D1, SFXN2, SLC39A8, SMC2, SMC4, STMN1, TACC3, THBS1, TK1, TMEM38B, TMEM97, TMPO, TOP2A, TPM3, TRIP13, TUBB6, UBE2C, UBE2T, UHRF1, UNG, ZNF703, ZWINT (PMID 16474171)
- ANKH, APOL6, ARSJ, B2M, BACE2, BBX, CCL5, CD109, CMPK2, CTSC, DDX60L, DHX58, DTX3L, EIF2AK2, ETV4, FAXDC2, FNIP2, GGT6, HCP5, HEY2, HLA-E, HLA-H, HLA-J, IFI35, IFIT2, IL6ST, IRF9, LFNG, LIF, LY6E, MACC1, MID1, MMP13, MUCL1, MX2, NFIA, PADI2, PARP12, PARP14, PARP9, PCDHB5, PGCKA1, PLA2G10, PLCD3, PNPT1, POF1B, PPM1K, RAPGEFL1, RND3, RSAD2, SAMD9L, SAMHD1, SEMA6A, SLC27A2, SLCO4C1, SORL1, STEAP4, SUSD3, TAP1, TAP2, TMEM45B, TRIM21, UBA7, UBE2L6, VEPH1, XAF1, ZNF597 (PMID 21185374)
- ABCE1, ABHD2, ACOT6, ADCY3, AMD1, ARHGEF28, ASCL2, CASTOR1, CCM2L, CEBPG, CEMIP2, CLIC3, CNKSR3, CPXM2, DSN1, DYNLT3, FAM111B, FAM161A, FCMR, GAD1, GFRA2, HDAC11, HLA-DRB1, HLA-DRB6, IFITM10, IL15RA, IL20, KBTBD6, KCNK5, MACF1, MBOAT1, MCM4, MERTK, MICB, NBPF4, NR2F2, PADI1, PEX11A, PLAC1, PNP, PRAG1, RBL1, REEP1, RET, RHOBTB3, SMOC2, SNHG17, SOBP, SVIL, SYBU, SYTL4, TAF5L, TMEM229B, TPM1, TSPAN5, TTC39A, XYLT1 (PMID 24758408)
- AHNAK, CBX1, COPB2, DDX21, DDX3Y, DHX9, DNAJA1, EIF2S1, EIF5, ELOVL5, FYTTD1, GOLGA5, HMGB1, HNRNPA2B1, HNRNPH1, HNRNPU, HSP90B1, HSPA4, IFRD1, IQGAP1, KPNB1, MATR3, NARS1, NCAPH, NUCLEOLIN, NPM1, NUS1, POLR2B, PPM1D, PRKDC, PSMD14, PSMD6, PSME4, RAP1A, RBBP7, RPL6, RRM1, SFPQ, SLC26A2, SLC39A6, SON, SRSF1, STAT1, STK26, TAF9, TARS1, THBS2, TNPO1, TOP1, TOP2B, TRAK2, TXNRD1, USP32, XPO1, XRCC5 (PMID 16514628)
- ATF3, BHLHE40, CCN1, CCN2, CEBPD, DDIT3, DDIT4, DUSP1, DUSP4, DUSP5, EDN1, EDN2, EGR1, ERRFI1, FOSB, IER2, ITPRIP, MT1A, MT1F, MT1G, MT1X, NR4A2, PPP1R15A, PTGER4, RASD1, RGS16, RND1, TNF, TNFAIP3, TUFT1, ZFP36 (PMID 19153601)
- ACP3, ANKRD29, BMP6, CEMIP, DIO2, DMAC2L, GRTP1, IL13RA2, INPP4B, KRT34, LOXL4, MMP11, MREG, NOG, NTS, NXNL2, OSR2, PITPNC1, PITX1, PRKCE, PSG1, PSG4, RALA, RASSF9, RUBCNL, SELENOP, SIPA1L2, SLC8A1, TENT5C, TRPC6 (PMID 21795739)
- ANXA1, AZU1, BBC3, BCL2L10, BCL2L11, BDNF, BIRC7, BTK, CARD6, CASP1, CASP14, CASP4, CD70, CEBPB, CRYAB, DAPK1, DAPK2, ERN1, IFI16, IL18, LGALS1, LTA, LTB, MAL, MAP3K20, NDUFA13, NRG2, PTH, TLR2, TNFRSF19 (PMID 23373633)
- ABCB6, AFF3, AQP5, ARAP1-AS2, CADM1, CBLN1, DIRAS3, ERG, ERICH3, IL12A, INO80B, KDM4A-AS1, MIR582, MTHFD2P7, PDGFRL, PKDCC, PLA2G4A, PLG, PNPT1P1, PPP1R1A, RASGRF1, SEZ6, SLC19A2, SLC22A3, SLC6A15, SLCO4A1, TRAPPC3L (PMID 36828454)
- ARAF, CDK6, CDKN1C, CDKN2B, COL1A1, ELK1, GRB2, KRAS, KSR1, MAP2K2, MAP2K4, MAP2K5, MAP3K3, MAP3K4, MAPK1, MAPK11, MAPK13, MAPK3, MAPKAPK2, MEF2C, NRAS, RAC1 (PMID 23094148)
- ATP5F1A, BRD2, EEF1G, H3-3A, KRT18, KRT19, MAGEA9, MYL6, PAPOLA, RIBC1, RNA28SN4, RPL10, RPL13A, RPL31, RPL7, RPS3, RPS4X, RPS6, TYMS, UBB, XRCC6 (PMID 11179685)
- MIR142, MIR185, MIR24-1, MIR326, MIR369, MIR380, MIR383, MIR452, MIR493, MIR519C, MIR519E, MIR520B, MIR520C, MIR524, MIR548B, MIR576, MIR579, MIR616, MIR627, MIR653 (PMID 22113133)
- BMF, CD164, DNTTIP1, DPP7, HBP1, HMGCL, IKBKG, IRX2, JDP2, LSR, PHLDA1, RAB43, SLC38A2, SPATS2L, TFRC, TMEM64, UBALD2, WWC1 (PMID 18556351)
- ALPK3, CA12, CCKBR, ESRRA, HIRA, HSP90AB1, MAX, MOK, MYB, NENF, PIP5K1A, SLC22A5, SLC6A6, TRB, TIMELESS, TLX2, WAS (PMID 15223131)
- ANLN, CENPK, DLGAP5, ESPL1, FOXM1, MND1, KIF2C, MKI67, NUF2, NUSAP1, OIP5, SHCBP1, SPC24, SPC25, TCF19, TMPRSS3, TTK (PMID 18310284)
- MIR149, MIR1910, MIR3620, MIR423, MIR4280, MIR4497, MIR4505, MIR4530, MIR498, MIR548M, MIR6085, MIR6753, MIR6779, MIR6820, MIR6865, MIR7843, MIRLET7E (PMID 30328349)
- BMP4, CAV1, CRB2, CTSO, EFNA1, FST, G6PD, L1CAM, MED1, NCOA2, NCOA3, NR0B1, NR2F6, NRP1, PHB2, PTCH1 (PMID 31646340)
- CCL13, CNTNAP3, CXCL1, CYTL1, EPHA5, ESRRG, FGL2, IGFBP2, JAKMIP2, LGR5, MEOX2, OGN, OMD, PCSK1, PDE7B, SBSPON (PMID 25878060)
- ADAMTS15, ANXA3, BST2, FOXA1, GADD45G, GLI3, IFIT1, IRF6, ISG15, KRT7, MYOF, PLEKHA6, SLIT2, CDC50B, TSPAN1 (PMID 19484750)
- C3, C4BPA, CD55, CP, CXCL14, GAS1, GPX3, HPSE, NNMT, PAEP, SCGB2A2, SLC1A1, SOD2, STC1, TSPAN8 (PMID 18191855)
- AMY2B, C2orf76, CAP1, CYP2S1, HOXA5, IGLL3P, KCNJ10, KPNA3, MIGA1, PPARGC1A, PRAMEF11, SMIM11, TGFBR3, TMEM259 (PMID 21632981)
- CCNA1, CDKN1A, CNBP, DYNLL1, EPHA1, HDGF, IGFBP1, IGFBP3, IL7R, MAP2K1, SHB, ZEB1, ZNF148, ZNF91 (PMID 12154049)
- ANG, ATF7IP, BGN, DLX, GAS6, MST1, NF1, OSBPL7, PAPPA, PDE3B, RAB40C, SPOCK3, ST3GAL2 (PMID 19429434)
- ASNS, ASS1, NRIP1, PCK2, PSAT1, RBBP8, RPS6KA3, SHMT2, SLC1A4, SLC7A5, STC2, TPD52L1, ULK1 (PMID 15757668)
- ADRB1, GAL, MGP, MT2A, PRKRA, PRLR, RUNX2, SERPINA1, SGK1, TFF3, TFPI2, TRAF6 (PMID 16202921)
- B4GALT1, EEIG1, HNRNPAB, HSPA8, HSPD1, IGFBP4, KRT8, NME1, PDZK1, SLC2A1, TSKU, XBP1 (PMID 14605097)
- ADAMTS4, CDH26, CILP2, EIF5A, FMN1, MGAT3, PRKAG2-AS1, RGS22, SLC47A1, SPINK4, UGT2B11 (PMID 25321415)
- MIR1275, MIR1915, MIR193A, MIR222, MIR320A, MIR638, MIR663A, MIR92B, MIR93, MIR99B (PMID 22403704)
- CACNA1B, COL26A1, H19, KLRC1, NKD1, ROM1, SLC4A8, SPATA13, TMEM121B (PMID 17962382)
- CALB2, CYBA, GPER1, HLA-DPA1, IL17RB, IL24, OTOF, SDC2, TCEA3 (PMID 17121429)
- EHMT2, KMT5A, SETD1A, SETD2, SETD6, SETMAR, SIRT5, SMYD4, SUV39H1 (PMID 32030086)
- ATM, ATRX, NBN, RB1, RRM2B, STAG1, ZNF420 (PMID 36581016)
- MIR1229, MIR197, MIR34B, MIR574, MIR595, MIR766, MIR885 (PMID 24877718)
- ADAM15, EPOR, GAA, MADD, MED14, PWP2 (PMID 16705744)
- DDX27, EPHA4, FGF7P6, FLNA, RNF114, SYMPK (PMID 19698761)
- DNMT1, DNMT3A, DNMT3B, HDAC6, MBD2, MBD4 (PMID 30684530)
- PZP2P, CYB5R4, DXO, ICAM1, IL33R (PMID 18692832)
- AR, EGR3, S100P, SLC7A11, WARS1 (PMID 15159206)
- ATR, BCL2L2, BIK, CDC25A, MCL1 (PMID 24481588)
- CCNA2, DLEU2, IRS1, PCNA, WNT2 (PMID 15072547)
- CCNB2, CCND1, CCND3, CCNE1, CCNE2 (PMID 15897899)
- CDH18, CPEB2, CTNND2, ERBB2, IGFBP5 (PMID 17555868)
- CSF3, DEPP1, HMOX1, NFKBIA, PIM1 (PMID 16298037)
- CXCL12, FGB, ISG20, MYBL1, PRSS23 (PMID 15913882)
- GJA1, GREB1, KCNMB1, PTGS2, TNFRSF13B (PMID 15849065)
- JAK2, NMRK1, RCL1, SGK3, TFAP2C (PMID 26865669)
- MSI1, NES, SOX1, TBXT, TH (PMID 27271280)
- BMI1, ITGA6, SOX2, TBX3 (PMID 24424067)
- CNST, GULP1, KLF9, ZNF676 (PMID 23397585)
- CXCL8, IL6, NFKB1, RELA (PMID 19401270)
- CYP11A1, DLX4, HSD17B1, HSD3B1 (PMID 12858341)
- CYP19A1, FOXC1, JUNB, PIK3CA (PMID 16029874)
- FGF2, FGF4, FGF6, FGF7 (PMID 21098263)
- GRN, IGF1R, TGFA, TGFB2 (PMID 11813992)
- BLM, MCM5, MYT1 (PMID 17268063)
- CITED2, GSTM3, SLC6A14 (PMID 11331657)
- COX7A2L, EBAG9, JUN (PMID 17266178)
- ERV3-1, ERVFRD-1, ERVW-1 (PMID 31278978)
- FBXO10, MYCBP, TRIM6-TRIM34 (PMID 30165855)
- GABRA3, GABRB3, GABRE (PMID 16000229)
- MAOA, SERPINA3, TGFB3 (PMID 10811566)
- MIR144, MIR146A, MIR486-1 (PMID 22950660)
- MIR193B, MIR206, MIR22 (PMID 24740835)
- MYOD1, NCOA1, SLC2A4 (PMID 19432593)
- RASA1, RASGRP1, TGFB1 (PMID 19264808)
- SHBG, SLC11A2, SLC31A1 (PMID 19685012)
- SNAI1, SNAI2, VIM (PMID 25690688)
- AMH, CDK4 (PMID 21826169)
- APOBEC3F, APOBEC3G (PMID 19139166)
- BGLAP, SP7 (PMID 17689939)
- CDH2, MMP9 (PMID 24997338)
- CXCL10, CXCL11 (PMID 15557169)
- CXCR4, SPHK1 (PMID 29654831)
- ECE1, EDNRA (PMID 19943105)
- HAT1, HDAC1 (PMID 22952798)
- HRAS, TERT (PMID 16051634)
- LCK, NANOG (PMID 34719554)
- MLH3, TP53 (PMID 23804311)
- MYB-AS1, RNU6-807P (PMID 28711546)
- NFE2L1, NFE2L3 (PMID 25130429)
- NKX3-1, STK39 (PMID 17131305)
- NOS2, NOS3 (PMID 11583108)
- NPY1R, PTP4A1 (PMID 19146866)
- NRF1, PTEN (PMID 20302909)
- RLN1, RLN2 (PMID 19416221)
- TRIM25, VEGFA (PMID 19148513)
- ABCB1 (PMID 15290871)
- ABCC2 (PMID 19580841)
- ABCG2 (PMID 16849015)
- ADARB2 (PMID 28704378)
- AGER (PMID 15878629)
- AGT (PMID 25136773)
- ALPG (PMID 15993745)
- AREG (PMID 12432273)
- ARTN (PMID 20305694)
- ATP5F1B (PMID 20211987)
- BCL2 (PMID 11356682)
- BCL2L1 (PMID 15969986)
- BRCA1 (PMID 12473173)
- BRIP1 (PMID 24062438)
- CAD (PMID 16675542)
- CALR (PMID 19460863)
- CCN5 (PMID 10944450)
- CCNB1 (PMID 17445807)
- CFTR (PMID 15471937)
- CTSB (PMID 23219593)
- CTSD (PMID 10376965)
- CXADR (PMID 18618240)
- CYCS (PMID 18354059)
- CYP1A1 (PMID 10619402)
- CYP2A6 (PMID 17646279)
- CYP2B6 (PMID 20079471)
- CYP3A4 (PMID 12505310)
- DEK (PMID 23071688)
- DHCR24 (PMID 15585566)
- E2F1 (PMID 14702633)
- EB1 (PMID 19584281)
- ERCC6 (PMID 22082530)
- ESR1 (PMID 11922773)
- ESR2 (PMID 12377985)
- EZH2 (PMID 25088689)
- FGF9 (PMID 12072406)
- FOS (PMID 10478842)
- FOXA2 (PMID 23184660)
- FOXO3 (PMID 30682495)
- HOXA10 (PMID 15236964)
- HOXA11 (PMID 16632680)
- HOXB9 (PMID 27182052)
- HOXC6 (PMID 25725483)
- HSPB1 (PMID 11174852)
- IGF1 (PMID 15762036)
- IGSF8 (PMID 21453500)
- IRS2 (PMID 15949379)
- KCNH1 (PMID 19351862)
- KDM4B (PMID 32234386)
- KDR (PMID 25982407)
- KLK3 (PMID 12391264)
- KLRC3 (PMID 17395694)
- LIPC (PMID 15961563)
- LOX (PMID 36142876)
- MIR141 (PMID 33419253)
- MMP14 (PMID 18829229)
- MTOR (PMID 29783106)
- MYC (PMID 11896290)
- NCOR2 (PMID 20406620)
- NR5A2 (PMID 20607599)
- NSD2 (PMID 24874954)
- OLFM4 (PMID 21048224)
- PDK4 (PMID 21632903)
- PGR (PMID 10411312)
- PLAT (PMID 15219790)
- POU5F1 (PMID 22132214)
- PRH2 (PMID 25616260)
- PRL (PMID 8968093)
- PTHLH (PMID 9790998)
- PTMA (PMID 9169520)
- PTTG1 (PMID 18984771)
- RACK1 (PMID 32328699)
- RBP4 (PMID 17456573)
- RORA (PMID 21359227)
- SCGB1D2 (PMID 22609851)
- SERPINA5 (PMID 15149724)
- SERPINB9 (PMID 10681578)
- SFTPB (PMID 21398497)
- SIAH2 (PMID 18629630)
- SOCS2 (PMID 17272397)
- SOCS3 (PMID 16055089)
- TCL1B (PMID 20228224)
- TFAM (PMID 22105178)
- TFF1 (PMID 10064545)
- TFF2 (PMID 20696891)
- THRA (PMID 19027819)
- TUBB3 (PMID 19466750)
- UGT2B15 (PMID 16690804)
- VDR (PMID 15930183)
- WNT10B (PMID 12437293)

Estradiol results in decreased expression of mRNA:
- AAMDC, ABCD4, ABHD4, ABTB1, ACAD11, ACHE, ACOT1, ACRBP, ACSF2, ACSS1, ACSS3, ACTMAP, ADAMTS18, ADAMTS19, ADHFE1, ADIRF, ADPRHL1, AFAP1L2, AGBL2, AGO4, AHSA2P, AIP, AKAP9, ALDH16A1, ALG1L1P, AMOT, AMT, ANKMY2, ANKRA2, ANKRD10, ANKRD13C-DT, ANKRD24, ANKRD35, ANKZF1, ANXA1, APELA, APOBR, APOE, AQP5-AS1, ARHGAP18, ARHGAP24, ARHGAP27P1, ARHGEF19, ARHGEF25, ARHGEF37, ARL4A, ARL6IP6, ARMCX1, ARMH1, ARNT, ASCL1, ASIC3, ATF7IP, ATG10, ATOSA, ATOSB, ATP13A4, ATP1A1-AS1, ATP2B1-AS1, ATP6AP1-DT, ATP8A1, AUH, AVIL, BAHCC1, BAMBI, BAZ2B, BAZ2B-AS1, BCAR3, BCAS1, BCL6, BEX4, BIN2, BNIPL, BPIFA4P, BRD8, BRINP3, BSDC1, C12orf76, C14orf93, C17orf100, C1orf220, C1QTNF12, C1QTNF3, C21orf58, C2CD4C, C2CD4D-AS1, C2orf68, C8orf82, CA11, CA5B, CACFD1, CAHM, CALHM2, CALML3-AS1, CALML5, CAPN9, CAPS, CARF, CASTOR2, CATSPERB, CATSPERG, CATSPERT, CAV3, CBLN3, CBY2, CCDC159, CCDC162P, CCDC183, CCDC28A, CCDC68, CCDC77, CCDC88B, CCHCR1, CDC25C, CDK18, CDK19, CDK5, CEACAM7, CEL, CELF3, CENPC, CERS4, CETN3, CFAP206, CFAP45, CFAP70, CFAP96, CHMP1B, CHMP4C, CHRD, CIRSR, CLEC2D, CLN3, CLTCL1, CMAHP, CNGA3, CNKSR1, COL24A1, COL28A1, COL3A1, COL4A3, COLEC10, COX8C, CRACDL, CRADD, CREB3L1, CREBRF, CRIM1-DT, CRY2, CTDSP2 (PMID 31614463)
- CTSK, CYB5D2, CYP4B1, CYP4F24P, CYRIA, CYTH2, DDB2, DEDD2, DEPP1, DGCR5, DHRS13, DICER1-AS1, DIRC3, DLG3, DLG4, DLGAP1-AS1, DLL1, DLX4, DMAP1, DMRTA1, DNAAF19, DOCK2, DORIP1, DPPA5, DPYSL2, DRC12, DSG1, DSN1, DTX3, DYRK1B, EFCAB3, EFEMP2, EFHC2, EFNA2, ELMOD3, EMP3, ENKD1, ENPEP, EPB41L4A-DT, EPB41L5, EPHA7, EPOR, ERMAP, ETHE1, EVPLL, FAM111A-DT, FAM117A, FAM151A, FAM161B, FAM171B, FAM193B, ZBED8, FAM227B, FAM229A, FAM78A, SACK1A, SACK1E, FAM87A, FBXL20, FBXL3, FBXO16, FBXO2, FBXO24, FBXO43, FBXO8, FCGBP, FCGRT, FEZ1, FGD3, FGF17, FGF7P3, FITM1, FKBP1B, FOXD2, FOXD3, FOXJ1, FOXN3, FOXO4, FRG1HP, FUZ, FZD2, GABARAPL1, GARIN5A, GATA3-AS1, GATA6, GATA6-AS1, GCSHP3, GDPD1, GIGYF1, GKAP1, GLCE, GLI4, GLMP, GNE, GNRH1, GOLPH3L, GPR137B, GPR146, GPR37, GPR78, GPRASP3, GPRC5C, GRAMD1A, GRAMD1C, GRAP, GSDMB, GSTZ1, GTPBP6, GUCY1B2, GYG2, H1-10-AS1, H1-5, H2AC25, H2BC14, H3-4, H3C10, H3C6, H3C8, H4C1, H4C5, HCAR1, HCAR2, HCAR3, HCFC1R1, HCG27, HECA, HERC2P7, HESX1, HEXD, HEXIM2, HILPDA, HK3, HMGN5, HNMT, HOTAIR, HOXA11-AS, HOXA5, HOXB3, HOXB-AS1, HOXC10, HOXC11, HOXC6, HPSE2, HS3ST6, HSH2D, HTR1F, HTR3E, IDH1, IDH1-AS1, IFT140 (PMID 31614463)
- IFTAP, IGBP1, IGFLR1, IGIP, IKZF2, IL11RA, INPP5J, IQCN, IRF2, IRF9, IRX2-DT, ISCA2, KALRN, KBTBD3, KCNH8, KCNJ13, KCNJ3, KCNS3, KDM4A, KHDC4, KIFC3, KLC4, KLF8, KLHDC2, KLHDC8B, KLHDC9, KLHL24, KMT2E-AS1, KMT5C, KRABD2, KRT4, LCA5, LCDR, LETMD1, LFNG, LGALS8-AS1, LIMA1, LIMD1-AS1, LINC00339, LINC00689, LINC00842, LINC00847, LINC00863, LINC01023, LINC01089, LINC01235, LINC01305, LINC01341, LINC01508, LINC01962, LINC02035, LINC02210, LINC02593, LINC02875, LMNTD2, LPXN, LRATD1, LRFN2, LRRC37A3, LRRC4B, LTC4S, LY6D, LYPD3, LYPD6B, LYRM9, LZTFL1, MAB21L4, MAF1, MAGOH-DT, MALINC1, MAML2, MAP2K5, MAP2K6, MAP3K12, MARCHF8, MARF1, MBD5, MEF2C-AS1, MELTF-AS1, MEP1B, METTL25, METTL25B, METTL27, MEX3B, MIR3960, MIR499A, MISP3, MKNK2, MKRN1, MKRN2OS, MMP11, MMP19, MOB2, MORN3, MOSPD3, MST1, MST1L, MST1P2, MT1DP, MTHFR, MUC3A, MUSTN1, MYCL, MYCN, MYOM1, MYRIP, MZF1, N4BP2L1, N4BP3, NAGPA, NAIP, NAPSA, NAT14, NATD1, NBR1, NCALD, NDC80, NECTIN4, NEK11, NEURL1, NEURL2, NIFK-AS1, NKX3-2, NOP53, NOVA2, NPHP3, NPHP3-ACAD11, NPM2, NPW, NR1H3, NREP, NSMCE2, NSUN7, NTN5, NUAK1, NUDT6, NUDT7, NUMA1, NYNRIN, OARD1, OAZ2, ODAD1, ODAD3, OLMALINC, OPRL1, ORAI3, OSER1, OSER1-DT, OSR2, OTOGL (PMID 31614463)
